MNXR167917: reaction in the MetaNetX namespace

Reaction: octadecanoyl-CoA (MNXM1104352) + 1-O-hexadecyl-2-acetyl-sn-glycerol (MNXM145538) = 1-O-hexadecyl-2-acetyl-3-octadecanoyl-sn-glycerol (MNXM146839) + CoA (MNXM727276)
Mass and charge balanced.
Compounds:
- octadecanoyl-CoA (MNXM1104352; chebi:57394), C39H66N7O17P3S, charge -4, SMILES CCCCCCCCCCCCCCCCCC(=O)SCCNC(=O)CCNC(=O)[C@H](O)C(C)(C)COP(=O)([O-])OP(=O)([O-])OC[C@H]1O[C@@H](N2C=NC3=C2N=CN=C3N)[C@H](O)[C@@H]1OP(=O)([O-])[O-]
- 1-O-hexadecyl-2-acetyl-sn-glycerol (MNXM145538; chebi:75936), C21H42O4, charge 0, SMILES CCCCCCCCCCCCCCCCOC[C@H](CO)OC(C)=O
- 1-O-hexadecyl-2-acetyl-3-octadecanoyl-sn-glycerol (MNXM146839; chebi:77677), C39H76O5, charge 0, SMILES CCCCCCCCCCCCCCCCCC(=O)OC[C@@H](COCCCCCCCCCCCCCCCC)OC(C)=O
- CoA (MNXM727276; chebi:57287), C21H32N7O16P3S, charge -4, SMILES CC(C)(COP(=O)([O-])OP(=O)([O-])OC[C@H]1O[C@@H](N2C=NC3=C2N=CN=C3N)[C@H](O)[C@@H]1OP(=O)([O-])[O-])[C@@H](O)C(=O)NCCC(=O)NCCS

The same reaction in each source database:
- Rhea 41023: 1-O-hexadecyl-2-acetyl-sn-glycerol + octadecanoyl-CoA = 1-O-hexadecyl-2-acetyl-3-octadecanoyl-sn-glycerol + CoA
